MNXR166048: asparagine--oxo-acid transaminase

Reaction: 2-oxosuccinamate (MNXM1091726) + an L-alpha-amino acid (MNXM381) = L-asparagine (MNXM1107821) + a 2-oxocarboxylate (MNXM730322)
Not balanced or not checked.
Compounds:
- 2-oxosuccinamate (MNXM1091726; chebi:57735), C4H4NO4, charge -1, SMILES NC(=O)CC(=O)C(=O)[O-]
- an L-alpha-amino acid (MNXM381; chebi:59869), C2H4NO2*, charge 0, SMILES [*][C@H]([NH3+])C(=O)[O-]
- L-asparagine (MNXM1107821; chebi:58048), C4H8N2O3, charge 0, SMILES NC(=O)C[C@H]([NH3+])C(=O)[O-]
- a 2-oxocarboxylate (MNXM730322; chebi:35179), C2O3*, charge -1, SMILES [*]C(=O)C(=O)[O-]
EC numbers: 2.6.1.14 (asparagine--oxo-acid transaminase)

The same reaction in each source database:
- Rhea 19813: a 2-oxocarboxylate + L-asparagine = 2-oxosuccinamate + an L-alpha-amino acid
